One subsystem of sintGEM, a genome-scale metabolic model of Sungouiella intermedia: 10 reactions and 11 genes.

1. 2-hexaprenyl-6-methoxyphenol monooxygenase, EC 1.14.13.-, 2.1.1.114, 2.1.1.201, 2.1.1.64, 2.7.-.-
   2-hexaprenyl-6-methoxyphenol + oxygen => 2-hexaprenyl-6-methoxy-1,4-benzoquinone + H2O  (mitochondrion)
   Genes: YDR204W [Seq_899] and YGL119W [Seq_370] and YGR255C [Seq_625] and YLR201C [Seq_4799] and YML110C [Seq_1271] and YOL096C [Seq_4208] and YOR125C [Seq_5200]
   Evidence: PMID 15792955

2. 2-hexaprenyl-6-methoxy-1,4-benzoquinone methyltransferase, EC 1.14.13.-, 2.1.1.114, 2.1.1.201, 2.1.1.64, 2.7.-.-
   2-hexaprenyl-6-methoxy-1,4-benzoquinone + S-adenosyl-L-methionine => 2-hexaprenyl-6-methoxy-3-methyl-1,4-benzoquinone + H+ + S-adenosyl-L-homocysteine  (mitochondrion)
   Genes: YDR204W [Seq_899] and YGL119W [Seq_370] and YGR255C [Seq_625] and YLR201C [Seq_4799] and YML110C [Seq_1271] and YOL096C [Seq_4208] and YOR125C [Seq_5200]
   Evidence: PMID 15792955

3. quinone oxidoreductase, EC 1.14.13.-, 2.1.1.114, 2.1.1.201, 2.1.1.64, 2.7.-.-
   2-hexaprenyl-6-methoxy-3-methyl-1,4-benzoquinone + H+ + NADH + oxygen => 2-hexaprenyl-5-hydroxy-6-methoxy-3-methyl-1,4-benzoquinone + H2O + NAD  (mitochondrion)
   Genes: YDR204W [Seq_899] and YGL119W [Seq_370] and YGR255C [Seq_625] and YLR201C [Seq_4799] and YML110C [Seq_1271] and YOL096C [Seq_4208] and YOR125C [Seq_5200]

4. hexaprenyldihydroxybenzoate methyltransferase, EC 1.14.13.-, 2.1.1.114, 2.1.1.201, 2.1.1.64, 2.7.-.-
   2-hexaprenyl-5-hydroxy-6-methoxy-3-methyl-1,4-benzoquinone + H+ + S-adenosyl-L-methionine => S-adenosyl-L-homocysteine + ubiquinol-6  (mitochondrion)
   Genes: YDR204W [Seq_899] and YGL119W [Seq_370] and YGR255C [Seq_625] and YLR201C [Seq_4799] and YML110C [Seq_1271] and YOL096C [Seq_4208] and YOR125C [Seq_5200]

5. hydroxybenzoate octaprenyltransferase, EC 2.5.1.39
   4-hydroxybenzoate + hexaprenyl diphosphate => 3-hexaprenyl-4-hydroxybenzoic acid + diphosphate  (mitochondrion)
   Genes: YNR041C [Seq_1695]

6. S-adenosyl-L-methionine:3-hexaprenyl-4,5-dihydroxylate O-methyltransferase, EC 1.14.13.-, 2.1.1.114, 2.1.1.201, 2.1.1.64, 2.7.-.-
   3-hexaprenyl-4,5-dihydroxybenzoic acid + S-adenosyl-L-methionine => 3-hexaprenyl-4-hydroxy-5-methoxybenzoic acid + H+ + S-adenosyl-L-homocysteine  (mitochondrion)
   Genes: YDR204W [Seq_899] and YGL119W [Seq_370] and YGR255C [Seq_625] and YLR201C [Seq_4799] and YML110C [Seq_1271] and YOL096C [Seq_4208] and YOR125C [Seq_5200]
   Evidence: PMID 15792955

7. 2-aminoadipate transaminase, EC 2.6.1.39, 2.6.1.57, 2.6.1.7
   2-oxoadipic acid + L-glutamate <=> 2-oxoglutarate + L-2-aminoadipate  (cytoplasm)
   Genes: YER152C [Seq_3845] or YGL202W [Seq_4947] or YJL060W [Seq_650]
   Evidence: PMID 10714900, 19342587

8. phenylalanine transaminase, EC 2.6.1.39, 2.6.1.57
   2-oxoglutarate + L-phenylalanine <=> keto-phenylpyruvate + L-glutamate  (cytoplasm)
   Genes: YGL202W [Seq_4947]
   Evidence: PMID 9491082, 9491083

9. tyrosine transaminase, EC 2.6.1.39, 2.6.1.57
   3-(4-hydroxyphenyl)pyruvate + L-glutamate <=> 2-oxoglutarate + L-tyrosine  (cytoplasm)
   Genes: YGL202W [Seq_4947]
   Evidence: PMID 9491082, 9491083

10. tryptophan transaminase, EC 2.6.1.39, 2.6.1.57
   2-oxoglutarate + L-tryptophan => indole-3-pyruvate + L-glutamate  (cytoplasm)
   Genes: YGL202W [Seq_4947]
   Evidence: PMID 9491082, 9491083

Subsystem: Ubiquinone and other terpenoid-quinone biosynthesis